Regulon: PurR regulon
Organism: Lactobacillus delbrueckii subsp. bulgaricus ATCC BAA-365
Source: RegPrecise 3
Regulator type: Transcription factor
Regulation mode: repressor
Size: 13 genes in 4 operons
Method: comparative genomics reconstruction; positions are relative to the first gene's start codon
Biological process: Purine metabolism
Effector: 5-phosphoribosyl 1-pyrophosphate
Regulator family: PurR
Regulator locus tag: LBUL_0302
Regulog: PurR - Lactobacillaceae

Regulated operons:
- guaC. Sites: AAATCCGAATAAT at -111 (score 4.5); AAAAATGAACAAT at -4 (score 5). Genes: guaC (LBUL_0246): GMP reductase (EC 1.7.1.7).
- purC-purS-purQ-purL-purF-purM-purN-purH-purD. Site: AATTACGAATAGT at -60 (score 3.4). Genes: purC (LBUL_1338): Phosphoribosylaminoimidazole-succinocarboxamide synthase (EC 6.3.2.6); purS (LBUL_1337): Phosphoribosylformylglycinamidine synthase, PurS subunit (EC 6.3.5.3); purQ (LBUL_1336): Phosphoribosylformylglycinamidine synthase, glutamine amidotransferase subunit (EC 6.3.5.3); purL (LBUL_1335): Phosphoribosylformylglycinamidine synthase, synthetase subunit (EC 6.3.5.3); purF (LBUL_1334): Amidophosphoribosyltransferase (EC 2.4.2.14); purM (LBUL_1333): Phosphoribosylformylglycinamidine cyclo-ligase (EC 6.3.3.1); purN (LBUL_1332): Phosphoribosylglycinamide formyltransferase (EC 2.1.2.2); purH (LBUL_1331): IMP cyclohydrolase (EC 3.5.4.10) / Phosphoribosylaminoimidazolecarboxamide formyltransferase (EC 2.1.2.3); purD (LBUL_1330): Phosphoribosylamine--glycine ligase (EC 6.3.4.13).
- pbuO. Site: AATTCCGAACGTT at -30 (score 4.2). Genes: pbuO (LBUL_2021): Guanine/hypoxanthine permease.
- purR-glmU. Site: AAAAACAGACATT at -54 (score 4.3). Genes: purR (LBUL_0302): Purine metabolism transcriptional regulator PurR, PurR family; glmU (LBUL_0303): N-acetylglucosamine-1-phosphate uridyltransferase (EC 2.7.7.23) / Glucosamine-1-phosphate N-acetyltransferase (EC 2.3.1.157).
